NtrC regulon
Shewanella baltica OS155, RegPrecise 3

Biological process: Nitrogen assimilation
Effector: Phosphorylated NtrB, signal histidine kinase
Regulator family: Fis
Regulator locus tag: Sbal_0266
Regulog: NtrC - Shewanellaceae
Regulator type: Transcription factor
Regulation mode: activator
Size: 7 genes in 4 operons
Method: comparative genomics reconstruction; positions are relative to the first gene's start codon

Regulated operons:
Operon glnB-amtB
  Site: TGCTCGATCATGGTGCA at -144 (score 5.1)
  glnB (Sbal_0797): nitrogen regulatory protein P-II 1
  amtB (Sbal_0798): ammonium transporter
Operon ntrB-ntrC
  Sites: TGCACCAGATTGGCGCA at -52 (score 5.5); CGCACCATAGTGGTGCA at -39 (score 5.8)
  ntrB (Sbal_0267): nitrogen regulation protein
  ntrC (Sbal_0266): nitrogen regulation protein NR(I)
Operon glnK2-amtB2
  Site: CGCACCAAATCAGGGCG at -168 (score 4.6)
  glnK2 (Sbal_0707): nitrogen regulatory protein P-II
  amtB2 (Sbal_0706): ammonium transporter
Operon glnA
  Site: AGCACCATAGTGGTGCA at -183 (score 5.5)
  glnA (Sbal_0306): glutamine synthetase, type I
